Pathway figure: The interplay between drugs of abuse and clock genes
Paper: Clock genes running amok. Stéphanie Perreau-Lenz, et al. EMBO Rep. 2007 Jul;8(Suppl 1):S20-S23. PMC3327520, Figure 2

Caption: The interplay between drugs of abuse and clock genes. The expression of clock genes modulates the state of several neurochemical systems in the mesolimbic pathway and other brain areas, thereby facilitating or reducing the effects of drugs of abuse or antidepressants. However, these and other psychoactive drugs also influence the activity of clock genes. Once the activity of clock genes is altered, certain neurochemical pathways are affected, as are the physiological and behavioural functions driven by these pathways. Drugs of abuse induce neuroadaptations and thereby alter these biological outputs both directly and indirectly through their action on clock genes (blue).
